alpha-Linolenic acid metabolism (pae00592)

Organism: Pseudomonas aeruginosa PAO1
Source: PAMDB

Proteins
3-ketoacyl-CoA thiolase (fadA, PA3013); Fatty acid oxidation complex subunit alpha (fadB, PA3014)

Metabolites
2-Acylglycerophosphocholine; 3-Oxo-OPC4-CoA; 3-Oxo-OPC6-CoA; Acetyl-CoA; Aldehyde; Coenzyme A; Hydrogen ion; NAD; NADH; Water